EC 3.1.3.16: protein-serine/threonine phosphatase (BRENDA) (part 16 of 30)
Reaction: [a protein]-serine/threonine phosphate + H2O = [a protein]-serine/threonine + phosphate

Specific activity (continued):
- 8.95 µmol/min/mg; Arabidopsis thaliana [Stubbs 2001]
- 94 µmol/min/mg (purified enzyme, at pH 8.1 and 30°C); Homo sapiens [Rubiolo 2012]

Function:
- PP2A is a trimeric holoenzyme containing a scaffold subunit (PP2A-A), a catalytic subunit (PP2A-C), and a regulatory B subunit. Four B subunit families have been described: B (B55/PR55), B0 (B56/PR61), B00 (PR48/72/ 130) and B000 (PR93/110). The type of B subunit bound to the PP2A dimer determines both the substrate specificity and the cellular localization of the PP2A holoenzyme complex; Homo sapiens [Calvayrac 2018]
- Tk-PTP adopts a common dual-specificity phosphatase (DUSP) fold, but it undergoes an atypical temperature-dependent conformational change in its P-loop and alpha4-alpha5 loop regions, switching between the inactive and active forms. Tk-PTP contains a PTP signature motif HCxxGxxR, HC93MGGLGR99 in Tk-PTP constituting the phosphate binding loop (or simply called P-loop), contains the catalytic cysteine residue (Cys93) that functions as a nucleophile for dephosphorylation and the conserved arginine residue (Arg99) that anchors the phosphate group of the substrate during the enzyme reaction. Tk-PTP contains dual general acid/base residues, Asp63 or Glu132. Structural analysis of the conformation of the P-loop in of Tk-PTP(form I), structure comparisons of PTPs, structure-function analysis of the two enzyme forms, overview. Molecular dynamics simulations; Thermococcus kodakarensis [Yun 2018]
- calcineurin comprises a catalytic A or CNA subunit (PPP3C A/B/C isoforms), which interacts with calmodulin in a calcium-dependent fashion, and a regulatory B or CNB subunit (PPP3R 1/2 isoforms), which contains four calcium-binding domains. The subunits act in concert to regulate calcineurin activity; Homo sapiens [Hoffman 2017]
- conserved residues D192 and D231 are essential for PhpP activity in vivo; Streptococcus pneumoniae serotype 4 [Ulrych 2016]
- detection of the PfPP1 interactome and PP1 interacting proteins (Pips) by mass spectrometry, yeast two-hybrid screening, and in silico analysis of the Plasmodium falciparum predicted proteome. The Pips include a large range of proteins, overview; Plasmodium falciparum [Hollin 2016]
- functional PP1 enzymes classically consist of a complex between the catalytic C subunit (PP1c or PPP1C, four isoforms) and one or more regulators (R or PPP1R). PP1-binding domains allow a single PP1c subunit to recruit more than one regulator, using what is described as a molecular-lego strategy. There is especially an incredible diversity of PP1-interacting proteins in the brain. The nearly 200 vertebrate PP1-interacting proteins identified so far show preferential docking to individual PP1 isoforms, thereby supporting PP1 functional specificity and diversity; Homo sapiens [Hoffman 2017]
- heterogeneous expression of regulatory subunit IbPP2A1 does not enhance abiotic stress tolerance in recombinant Saccharomyces cerevisiae; Ipomoea batatas [Xu 2017]
- phosphatases do not alter the transition state for phosphoryl transfer; Homo sapiens [Hengge 2015]
- structure of the catalytic domain of Mycobacterium tuberculosis STP PstP, overview; Mycobacterium tuberculosis [Janczarek 2018]
- the conserved residues involved in PP2C third metal ion-binding site are also involved in PrpC catalysis, and the metal binding also contributes to the protein overall structural stability. Homology modeling and analysis of the three-dimensional structure of PrpC using the structure of Streptococcus agalactiae serine/threonine phosphatase as template, PDB ID 2PK0, overview; Mycoplasmopsis synoviae [Menegatti 2015]
- the typical mammalian PP2A enzyme exists as a heterotrimer of a scaffolding A subunit (PPP2R1 A/B isoforms), a catalytic C subunit (PP2Ac or PPP2C A/B isoforms) and one of 23 regulatory B-type subunits belonging to one of 4 distinct families: B (PPP2R), B' (PPP2R5), B'' (PPP2R3) or B'''/striatins (PPP2R4). B, B' and B'' families each comprise several isoforms (named A, B, C etc. or alpha, beta, gamma etc.). Other atypical regulatory subunits, such as alpha4, can also associate with PP2Ac. PP2A activity is also regulated by many cellular regulators and natural inhibitors, such as okadaic acid. These commonly used inhibitors not only inhibit all PP2A isoforms, but also other Ser/Thr phosphatases, including PP1 and other PPP family members, at the concentrations needed to completely abrogate cellular PP2A activity; Homo sapiens [Hoffman 2017]
- the widened Z1-helix binding pocket results in the second significant structural difference between PPZ1cat and PP1alpha: the C-terminal residues of PPZ1cat are not disordered like they are in PP1alpha, but instead form an alpha-helix that nestles into this widened Z1-helix binding pocket. This interaction is stabilized by hydrophobic interactions between the C-terminal helix and residues from helices A' and B, with the interaction centered on PPZ1 C-terminal helix residue Met473PPZ1. This residue is completely buried from solvent via interactions with Leu464PPZ1, Leu469PPZ1, and Val472PPZ1 from the C-terminal helix as well as by interactions with Phe185PPZ1 from helix A' and His235PPZ1, Ile238PPZ1, and Arg239PPZ1 from helix B. The PPZ1-specific helix is dynamic. PPZ1 binds only a subset of PP1 regulatory proteins; Candida albicans [Chen 2016b]
- transcriptomic analysis; Schistosoma japonicum [Zhao 2018]
- evolution (analysis of mechanisms controlling the phosphorylation of these proteins and focus on the role of altered dephosphorylation via local type-1, type-2A and type-2B phosphatases (PP1, PP2A, and PP2B, also known as calcineurin, respectively)); Homo sapiens [Heijman 2017]
- evolution (analysis of mechanisms controlling the phosphorylation of these proteins and focus on the role of altered dephosphorylation via local type-1, type-2A and type-2B phosphatases (PP1, PP2A, and PP2B, also known as calcineurin, respectively). Three different CnA isoforms (CnAalpha/PPP3CA, CnAbeta/PPP3CB, and CnAgamma/PPP3CC) have been identified, of which CnAalpha and CnAbeta are ubiquitously expressed. CnB is expressed by two genes (CnBalpha/PPP3R1 and CnBbeta/PPP3R2)); Homo sapiens [Heijman 2017]
- evolution (clustering analyses of PP2As in sweet potato, overview); Ipomoea batatas [Xu 2017]
- evolution (compared to kinetoplastid-specific phospho-protein phosphatase (PPP) in the sequence of locus Tb927.6.640 reveals two changes in the conserved PPP signature motif GDXXDRG: the second aspartate is replaced by asparagine and arginine is replaced by lysine. These changes are characteristic for an ApaH-like phosphatase (Alph), a subgroup of the PPP family that is closely related to the bacterial enzyme ApaH. Tb927.6.640 is referred to as TbALPH1. There are two further ApaH-like phosphatases in the Trypanosoma brucei genome: Tb927.4.4330 (TbALPH2) and Tb927.8.8040 (TbALPH3), but neither was identified as stress granule component or as involved in mRNA binding); Trypanosoma brucei brucei [Kramer 2017]
- evolution (enzyme DhSIT4 is a member of PPP6 class of serine threonine phosphatases from the halotolerant yeast Debaryomyces hansenii); Debaryomyces hansenii [Chawla 2017]
- evolution (enzyme PphC belongs to the eukaryote-like Ser/Thr phosphatases (eSTPs) in Escherichia coli, that have extensive sequence and structural homology to eukaryotic Ser/Thr protein phosphatase 2C (PP2C) phosphatases. But YegK is an atypical PP2C-like phosphatase. Unlike other bacterial PP2C homologues, YegK contains only six of the eight absolutely conserved residues that are involved in metal binding, coordination, and catalysis, instead of eleven. In particular, the amino acid sequence alignment clearly shows that YegK lacks the conserved glycine residue in motif VI and the aspartic acid residue in motif VIII); Escherichia coli [Rajagopalan 2018]
- evolution (enzyme PstP belongs to the protein phosphatase 2C (PP2C) subfamily of divalent metal-ion dependent protein serine/threonine phosphatases); Mycobacterium tuberculosis, Mycolicibacterium smegmatis [Shamma 2022]
- evolution (group A Streptococcus (GAS) Streptococcus pyogenes is a human pathogen that causes high morbidity and mortality. GAS lacks a gene encoding tyrosine kinase but contains one encoding tyrosine phosphatase (SP-PTP). SP-PTP falls into the category of low-molecular weight PTPases (LMW PTPases)); Streptococcus pyogenes serotype M1, Streptococcus pyogenes serotype M28 [Kant 2015]
- evolution (the enzyme belongs to the protein phosphatase 2C (PP2C) subfamily. Comparison of PrpC with typical PP2C phosphatases, overview); Mycoplasmopsis synoviae [Menegatti 2015]
- evolution (the enzyme is a member of the PTP superfamily, but VHR is a dual-specific enzyme (a DSP)); Homo sapiens [Hengge 2015]
- malfunction (ALPH1 depletion is lethal and results in a massive, global increase in mRNAs, that are deadenylated but have not yet started degradation. ALPH1 RNAi depletion causes growth arrest and increase in mRNA levels. RNAi depletion of ALPH1 causes a significant increase in mRNA levels for all mRNAs analysed. Total mRNA levels increase 1.7/2.2fold after 48/72 hours of ALPH1 RNAi induction. Concerning the two developmentally regulated mRNAs, GPI-PLC mRNA increases 4.2/4-6fold and PGKC mRNA increases 16/22fold after 48/72 hours of RNAi induction. RNAi phenotype of ALPH1 includes cell growth stop, total mRNA levels increase about 2fold and a particular pronounced effect on unstable, developmentally regulated mRNAs. The mRNAs that accumulate after ALPH1 RNAi depletion are deadenylated, overview. ALPH1 RNAi depletion causes an increase in intact mRNA molecules, but no increase in decay intermediates); Trypanosoma brucei brucei [Kramer 2017]
- malfunction (DSCR1-dependent inhibition of the VEGF-calcineurin-NFAT pathway in endothelial cells as a key component of the reduced cancer incidence in Down syndrome individuals); Homo sapiens [Baek 2009]
- malfunction (a decrease in alpha-isoform of PP2A catalytic subunit accelerates osteoblast differentiation through the expression of bone-related genes); Mus musculus [Okamura 2013]
- malfunction (a phospho-mimetic mutation of T137 on PstP negatively regulates its catalytic activity against the cell wall regulators FhaA, Wag31, CwlM, PknB and PknA. The His-tagged mutant PstPcT137EMtb is inactive in vitro against all tested substrates, except for His-/MBP-tagged PknBMtb and His-/MBP-tagged PknAMtb, but activity with the latter is reduced compared to wild-type); Mycobacterium tuberculosis [Shamma 2022]
- malfunction (absence of SP-PTP and SP-PTP enzymatic activity adversely affects GAS cell morphology, the slow growth of M1T1DELTAPTP is associated with defective cell divisiony. The GAS mutant lacking SP-PTP poorly adheres to and invades human respiratory cells and affects in vivo phosphorylation events in human respiratory cells, phenotype); Streptococcus pyogenes serotype M1, Streptococcus pyogenes serotype M28 [Kant 2015]
- malfunction (calcineurin inhibition by FK506 significantly enhances the phosphorylation of protein tau at Ser262, Ser198, Ser199, and/or Ser202 and Ser396, and/or Ser404, overview); Mus musculus [Luo 2008]
- malfunction (calcineurin inhibition in fibroblasts and keratinocytes may be of influence on the overall functioning of the skin immune system); Homo sapiens [Smit 2008]
- malfunction (calcineurin is involved in and a therapeutic target in myasthenia gravis, clinical parameters, overview); Homo sapiens [Nagane 2010]
- malfunction (calcineurin participates in neuronal apoptosis, protection of neurons from apoptosis by apolipoprotein E-containing lipoproteins does not require lipoprotein uptake and involves activation of phospholipase Cgamma1 and inhibition of calcineurin); Rattus norvegicus [Hayashi 2009]
- malfunction (catalytic inactivation or absence of PhpP results in the hyperphosphorylation of Ser/Thr protein kinase (StkP) substrates and specific phenotypic changes, including sensitivity to environmental stresses and competence deficiency. The morphology of the DELTAphpP cells resembles the StkP overexpression phenotype and conversely, overexpression of PhpP results in cell elongation mimicking the stkP null phenotype. Proteomic analysis of the phpP knockout strain permits identification of a StkP/PhpP substrate, Spr1851, a putative RNA-binding protein homologous to Jag. Pneumococcal protein Jag is phosphorylated on Thr89. Inactivation of jag confers a phenotype similar to the phpP mutant strain. The unencapsulated Rx1 phpP knockout strain is viable. The morphology of both, the unencapsulated phpP null mutant and the phpP overexpression strain, clearly demonstrated that PhpP participates in the regulation of cell division and has an opposite regulatory effect to that of Ser/Thr protein kinase, StkP. The phpP knockout strain is sensitive to elevated temperature and oxidative stress); Streptococcus pneumoniae serotype 4 [Ulrych 2016]
- malfunction (decreased PP2A activity promotes cellular transformation, and numerous studies have highlighted a tumor suppressor role for PP2A. PP2A loss-of-function occurs by molecular mechanisms such as mutations of the PP2A subunits, phosphorylation and methylation of PP2A-C, deregulation of the expression of the regulatory subunits or endogenous PP2A inhibitors. PP2A inhibition impairs double strand break (DSB) repair by homologous recombination); Homo sapiens [Calvayrac 2018]
- malfunction (deletion of DhSIT4 in Debaryomyces hansenii is not lethal but the mutant exhibits reduced growth due to its effect on the cell cycle. The knockout mutant Dhsit4DELTA shows sensitivity towards Li+, Na+ and cell wall damaging agents. Growth pattern of Dhsit4DELTA knockout mutant in the presence of toxic cations and oxidative agents, overview. The expression of DhSit4p rescues salt, caffeine and calcofluor white sensitivity of Dhmpk1DELTA strain and thereby indicating a genetic interaction of this phosphatase with the cell wall integrity pathway in this species. Antagonistic roles of DhSit4p and DhPpz1p in maintaining the cell cycle and ion homeostasis in Debaryomyces hansenii. Mutant phenotype, overview); Debaryomyces hansenii [Chawla 2017]
- malfunction (depletion of PPP5C via RNAi remarkably inhibits glioma cell proliferation and colony formation, and arrests cell cycle in the G0/G1 phase. Moreover, knockdown of PP5 markedly suppresses glioma cell migration); Homo sapiens [Zhi 2015]
- malfunction (dysfunction of the regulation of cardiac proteins by serine/threonine protein phosphatases can contribute to the initiation, maintenance and progression of cardiac arrhythmias. Atrial fibrillation (AF) is the most common heart rhythm disorder and is characterized by electrical, autonomic, calcium-handling, contractile, and structural remodeling, which include, among other things, changes in the phosphorylation status of a wide range of proteins. AF-associated alterations in the phosphorylation of atrial ion channels, calcium-handling and contractile proteins, and their role in atrial fibrillation-pathophysiology, overview. AF significantly affects morbidity and mortality as a risk factor for worsening heart failure and stroke. The regulatory subunit I-1 (PPP1R1A) is a selective and potent enzyme PP1 inhibitor that facilitates crosstalk between different protein phosphatases and kinases. Protein kinase A-dependent phosphorylation of Thr35 activates I-1. As such, PKA-dependent I-1 activation and subsequent PP1 inhibition form a positive feedback loop amplifying the phosphorylation of several substrates during beta-adrenoceptor (beta-AR) stimulation. The regulatory subunit I-1 (PPP1R1A) of phosphatase PP1 is dephosphorylated at Thr35 by phosphatase PP2A deactivating I-1 and thus activating enzyme PP1. PKCalpha phosphorylates I-1 on Ser67, decreasing I-1 activity and substrate phosphorylation, but Ser67 phosphorylation levels are unchanged in AF patients. AF-related changes in I-1-mediated regulation (inhibition) of PP1 are unlikely to explain the increase in global PP1 activity. Altered regulation of cardiac electrophysiology and contraction by protein phosphatases in AF, AF-related modulation of Ca2+-handling by protein phosphatases, overview. Increased phosphatase activity in heart failure decreases gap-junction coupling through multiple mechanisms. Loss of PP1beta increases phosphorylation of myosin light chain 2 and cMyBP-C); Homo sapiens [Heijman 2017]
- malfunction (dysfunction of the regulation of cardiac proteins by serine/threonine protein phosphatases can contribute to the initiation, maintenance and progression of cardiac arrhythmias. Atrial fibrillation (AF) is the most common heart rhythm disorder and is characterized by electrical, autonomic, calcium-handling, contractile, and structural remodeling, which include, among other things, changes in the phosphorylation status of a wide range of proteins. Atrial fibrillation-associated alterations in the phosphorylation of atrial ion channels, calcium-handling and contractile proteins, and their role in atrial fibrillation-pathophysiology, overview. Atrial fibrillation significantly affects morbidity and mortality as a risk factor for worsening heart failure and stroke. Altered regulation of cardiac electrophysiology and contraction by protein phosphatases in AF, AF-related modulation of Ca2+-handling by protein phosphatases, overview. Increased phosphatase activity in heart failure decreases gap-junction coupling through multiple mechanisms); Homo sapiens [Heijman 2017]
- malfunction (dysfunction of the regulation of cardiac proteins by serine/threonine protein phosphatases can contribute to the initiation, maintenance and progression of cardiac arrhythmias. Atrial fibrillation (AF) is the most common heart rhythm disorder and is characterized by electrical, autonomic, calcium-handling, contractile, and structural remodeling, which include, among other things, changes in the phosphorylation status of a wide range of proteins. Atrial fibrillation-associated alterations in the phosphorylation of atrial ion channels, calcium-handling and contractile proteins, and their role in atrial fibrillation-pathophysiology, overview. Atrial fibrillation significantly affects morbidity and mortality as a risk factor for worsening heart failure and stroke. Both expression and activity of calcineurin A subunit are increased in paroxysmal atrial fibrillation and chronic atrial fibrillation patients. Altered regulation of cardiac electrophysiology and contraction by protein phosphatases in AF, AF-related modulation of Ca2+-handling by protein phosphatases, overview); Homo sapiens [Heijman 2017]
- malfunction (inhibition of protein phosphatase 2A results in changes in the organization of endothelial cell cytoskeleton as microtubule dissolution and actin re-arrangement are detected. Depletion of Balpha regulatory subunit of protein phosphatase 2A has similar effect on the cytoskeleton structure of the cells); Homo sapiens [Kasa 2013]
- malfunction (knockdown of protein phosphatase PP1-3 leads to a coordinated rearrangement of cellular organelles and compartments in the procyclic trypanosome); Trypanosoma brucei [Gallet 2014]
- malfunction (malfunctions of C-kinase-activated PP1 inhibitor proteins are linked to a variety of diseases, including cardiovascular disease and cancer); Homo sapiens [Eto 2009]
- malfunction (modest elevation in expression afforded by a single extra transgenic copy of Dscr1 is sufficient to confer significant suppression of tumor growth in mice and that such resistance is a consequence of a deficit in tumor angiogenesis arising from suppression of the calcineurin pathway. Attenuation of calcineurin activity by DSCR1 together with another chromosome 21 gene DYRK1A, may be sufficient to dramatically diminish angiogenesis); Mus musculus [Baek 2009]
- malfunction (overexpression of PstP leads to elongated cells and partially compromised survival. Depletion of PstP in Mycobacterium smegmatis leads to cell death); Mycolicibacterium smegmatis [Sharma 2016]
- malfunction (overexpression of PstP leads to elongated cells and partially compromised survival. Depletion of PstP is detrimental to cell survival, eventually leading to cell death. PstP depletion results in elongated multiseptate cells, suggesting a role for PstP in regulating cell division events. Depletion of PstP decreases the bacillary load even in an established infection. Marginally compromised survival in complementation experiments. All of the domains, including the extracellular domain, are necessary for complete rescue. Depletion of PstP from established infections causes pathogen clearance, indicating that the continued presence of PstP is necessary for pathogen survival); Mycobacterium tuberculosis [Sharma 2016]
- malfunction (partly malignancy-dependent role of calcineurin in melanoma cell lines, overview. Calcineurin-inhibiting compounds are applied for local treatment of psoriasis or atopic dermatitis); Homo sapiens [Juhasz 2009]
- malfunction (perturbations in the regulation of PP1 by inhibitor-1 have been implicated in the pathogenesis of heart failure, role of PP1 and protein phosphatase-1 inhibitor-1 in the failing heart, overview); Cavia porcellus, Mus musculus, Homo sapiens, Rattus norvegicus [Nicolaou 2009b]
- malfunction (phosphorylation of PTPN12 at Ser19 by CDK2 impairs recruitment of the serine/threonine-protein kinase 1 (PAK1) to HER2, resulting in the blockade of the HER2-pY1196-PAK1-T423 signaling pathway, thus increases tumor cell motility. Decreased PTPN12 protein level is associated with poor prognosis of several types of cancers. Phosphorylation of Ser19 by CDK2 specifically increases EGF-induced HER2-pY1196 and PAK1-pT423 phosphorylation); Homo sapiens [Li 2018]
- malfunction (phosphorylation on T174 affects cell wall metabolism in vivo in Mycobacterium smegmatis. The mutation T134E/A in Mycobacterium smegmatis (Msmeg) causes misregulation of peptidoglycan in vivo); Mycolicibacterium smegmatis [Shamma 2022]
- malfunction (specific inhibition of PP2A/Balpha is associated with enhanced tau phosphorylation, and subsequent inability of tau to bind to and stabilize microtubules. Deregulation of the microtubule cytoskeleton can in turn contribute to the inhibition of neurite outgrowth observed following silencing of PP2A/Balpha. Inhibition of PP2A, and to a lesser extent of calcineurin, enhances MAP1B phosphorylation and inhibit its microtubule binding activity); Homo sapiens [Hoffman 2017]
- malfunction (specific inhibition of calcineurin prevents axonal elongation, affects tau phosphorylation state and interferes with the establishment of cell polarity. Inhibition of PP2A, and to a lesser extent of calcineurin, enhances MAP1B phosphorylation and inhibit its microtubule binding activity); Homo sapiens [Hoffman 2017]
- malfunction (toxins that bind and block the PP1 active site are lethal, thus, potential drugs that target PP1 must interact outside the PP1 active site); Homo sapiens [Peti 2015]
- malfunction (triple knockdown of Sj-pp1c genes by RNA interference causes stunted growth and decreased pairing stability of worm pairs, as well as a remarkable reduction in cell proliferation activity and defects in reproductive maturation and fecundity, phenotypes, overview); Schistosoma japonicum [Zhao 2018]
- metabolism (Hanks-type STKs and STPs play an essential role in the regulation of various cellular processes, by reversibly phosphorylating many protein targets, among them several regulatory proteins of other signaling cascades. High complexity of bacterial regulatory network, in which the crosstalk between STK/STP signaling enzymes, components of bacterial two-component systems (TCSs), and the translational machinery occurs. Physiological processes regulated by bacterial Hanks-type STKs and STPs in different bacteria, overview); Streptococcus pneumoniae, Enterococcus faecium, Streptococcus mutans, Synechocystis sp. PCC 6803, Mycobacterium tuberculosis, Mycoplasmopsis synoviae, Bacillus subtilis, Bacillus anthracis, Streptococcus agalactiae, Streptococcus pyogenes serotype M6, Staphylococcus aureus, Myxococcus xanthus, Mycoplasma pneumoniae, Mycoplasma genitalium, Listeria monocytogenes serotype 1/2a, Pseudomonas aeruginosa, Escherichia coli, Nostoc sp. PCC 7120 = FACHB-418, Rhizobium leguminosarum bv. viciae [Janczarek 2018]
- metabolism (PstP belongs to the protein phosphatase 2C (PP2C) subfamily of divalent metal-ion dependent protein serine/threonine phosphatases, which regulate prokaryotic and eukaryotic cell growth and division, sporulation, stress response and metabolic processes in response to various environmental signals. The regulation of PstP is involved in the control of cell wall metabolism in mycobacteria. A negative charge on T134 of PstPMsmeg regulates peptidoglycan metabolism in starvation); Mycobacterium tuberculosis, Mycolicibacterium smegmatis [Shamma 2022]
- metabolism (Ser/Thr phosphatase Ppq1 down-regulates mating signaling by targeting at or upstream of the terminal MAP kinase Fus3 in the cascade); Saccharomyces cerevisiae [Shim 2014]
- metabolism (a CDK2-mediated phosphorylation-based substrate recognition mechanism of PTPN12 orchestrated signaling crosstalk between the oncogenic CDK2 and HER2 pathways); Homo sapiens [Li 2018]
- metabolism (multi-protein cytoskeletal scaffolds can also influence the regulation of these phosphatases, with important implications for neuronal signalling and homeostasis. Deregulation of the cytoskeletal scaffolds and phosphatase dysfunction are associated with many neurological diseases. PP2A- and PP1-dependent regulation of neurofilament architecture and regulation of the neuronal actin cytoskeleton by PP2A, PP1 and calcineurin, overview); Homo sapiens [Hoffman 2017]
- metabolism (multi-protein cytoskeletal scaffolds can also influence the regulation of these phosphatases, with important implications for neuronal signalling and homeostasis. Deregulation of the cytoskeletal scaffolds and phosphatase dysfunction are associated with many neurological diseases. PP2A- and PP1-dependent regulation of neurofilament architecture, and regulation of the neuronal actin cytoskeleton by PP2A, PP1 and calcineurin, overview); Homo sapiens [Hoffman 2017]
- metabolism (multi-protein cytoskeletal scaffolds can also influence the regulation of these phosphatases, with important implications for neuronal signalling and homeostasis. Deregulation of the cytoskeletal scaffolds and phosphatase dysfunction are associated with many neurological diseases. PP2A- and PP1-dependent regulation of neurofilament architecture, and regulation of the neuronal actin cytoskeleton by PP2A, PP1 and calcineurin, overview. Regulation of neurofilaments by PP2A, PP1 and calcineurin, functional significance of neurofilament (de)phosphorylation in neuronal homeostasis); Homo sapiens [Hoffman 2017]
- metabolism (role of DhSIT4 in cell wall integrity (CWI) signaling pathway in Debaryomyces hansenii); Debaryomyces hansenii [Chawla 2017]
- metabolism (the enzyme is involved in the Raf-1/ERK pathway, overview); Mus musculus, Homo sapiens [Kilili 2010]
- physiological function (Ca2+-calcineurin signaling); Homo sapiens [Martinez-Martinez 2009]
- physiological function (PGAM5 is an evolutionarily conserved activator of apoptosis signal-regulating kinase 1); Drosophila melanogaster, Caenorhabditis elegans [Takeda 2009]
- physiological function (PP1 phosphorylation is essential for proper cell cycle progression. NIPP1-associated PP1 regulates Sap155 phosphorylation, overview); Homo sapiens [Tanuma 2008]
- physiological function (PP1 regulates diverse, essential cellular processes such as cell cycle progression, protein synthesis, muscle contraction, carbohydrate metabolism, transcription and neuronal signaling); Homo sapiens [Peti 2013]

References:
[Stubbs 2001] Stubbs, M.D.; Tran, H.T.; Atwell, A.J.; Smith, C.S.; Olson, D.; Moorhead, G.B. Purification and properties of Arabidopsis thaliana type 1 protein phosphatase (PP1) (2001), Biochim. Biophys. Acta, 1550, 52-63.
[Takeda 2009] Takeda, K.; Komuro, Y.; Hayakawa, T.; Oguchi, H.; Ishida, Y.; Murakami, S.; Noguchi, T.; Kinoshita, H.; Sekine, Y.; Iemura, S.; Natsume, T.; Ichijo, H. Mitochondrial phosphoglycerate mutase 5 uses alternate catalytic activity as a protein serine/threonine phosphatase to activate ASK1 (2009), Proc. Natl. Acad. Sci. USA, 106, 12301-12305.
[Luo 2008] Luo, J.; Ma, J.; Yu, D.Y.; Bu, F.; Zhang, W.; Tu, L.H.; Wei, Q. Infusion of FK506, a specific inhibitor of calcineurin, induces potent tau hyperphosphorylation in mouse brain (2008), Brain Res. Bull., 76, 464-468.
[Juhasz 2009] Juhasz, T.; Matta, C.; Veress, G.; Nagy, G.; Szijgyarto, Z.; Molnar, Z.; Fodor, J.; Zakany, R.; Gergely, P. Inhibition of calcineurin by cyclosporine A exerts multiple effects on human melanoma cell lines HT168 and WM35 (2009), Int. J. Oncol., 34, 995-1003.
[Tanuma 2008] Tanuma, N.; Kim, S.E.; Beullens, M.; Tsubaki, Y.; Mitsuhashi, S.; Nomura, M.; Kawamura, T.; Isono, K.; Koseki, H.; Sato, M.; Bollen, M.; Kikuchi, K.; Shima, H. Nuclear inhibitor of protein phosphatase-1 (NIPP1) directs protein phosphatase-1 (PP1) to dephosphorylate the U2 small nuclear ribonucleoprotein particle (snRNP) component, spliceosome-associated protein 155 (Sap155) (2008), J. Biol. Chem., 283, 35805-35814.
[Hayashi 2009] Hayashi, H.; Campenot, R.B.; Vance, D.E.; Vance, J.E. Protection of neurons from apoptosis by apolipoprotein E-containing lipoproteins does not require lipoprotein uptake and involves activation of phospholipase Cgamma1 and inhibition of calcineurin (2009), J. Biol. Chem., 284, 29605-29613.
[Eto 2009] Eto, M. Regulation of cellular protein phosphatase-1 (PP1) by phosphorylation of the CPI-17 family, C-kinase-activated PP1 inhibitors (2009), J. Biol. Chem., 284, 35273-35277.
[Kilili 2010] Kilili, G.K.; Kyriakis, J.M. Mammalian Ste20-like kinase (Mst2) indirectly supports Raf-1/ERK pathway activity via maintenance of protein phosphatase-2A catalytic subunit levels and consequent suppression of inhibitory Raf-1 phosphorylation (2010), J. Biol. Chem., 285, 15076-15087.
[Smit 2008] Smit, N.P.; Van Rossum, H.H.; Romijn, F.P.; Sellar, K.J.; Breetveld, M.; Gibbs, S.; Van Pelt, J. Calcineurin activity and inhibition in skin and (epi)dermal cell cultures (2008), J. Invest. Dermatol., 128, 1686-1690.
[Nicolaou 2009b] Nicolaou, P.; Hajjar, R.J.; Kranias, E.G. Role of protein phosphatase-1 inhibitor-1 in cardiac physiology and pathophysiology (2009), J. Mol. Cell. Cardiol., 47, 365-371.
[Nagane 2010] Nagane, Y.; Suzuki, S.; Suzuki, N.; Utsugisawa, K. Factors associated with response to calcineurin inhibitors in myasthenia gravis (2010), Muscle Nerve, 41, 212-218.
[Baek 2009] Baek, K.H.; Zaslavsky, A.; Lynch, R.C.; Britt, C.; Okada, Y.; Siarey, R.J.; Lensch, M.W.; Park, I.H.; Yoon, S.S.; Minami, T.; Korenberg, J.R.; Folkman, J.; Daley, G.Q.; Aird, W.C.; Galdzicki, Z.; Ryeom, S. Downs syndrome suppression of tumour growth and the role of the calcineurin inhibitor DSCR1 (2009), Nature, 459, 1126-1130.
[Martinez-Martinez 2009] Martinez-Martinez, S.; Genesca, L.; Rodriguez, A.; Raya, A.; Salichs, E.; Were, F.; Lopez-Maderuelo, M.D.; Redondo, J.M.; de la Luna, S. The RCAN carboxyl end mediates calcineurin docking-dependent inhibition via a site that dictates binding to substrates and regulators (2009), Proc. Natl. Acad. Sci. USA, 106, 6117-6122.
[Rubiolo 2012] Rubiolo, J.A.; Lopez-Alonso, H.; Alfonso, A.; Vega, F.V.; Vieytes, M.R.; Botana, L.M. Characterization and activity determination of the human protein phosphatase 2A catalytic subunit alpha expressed in insect larvae (2012), Appl. Biochem. Biotechnol., 167, 918-928.
[Shim 2014] Shim, E.; Park, S.H. Identification of a novel Ser/Thr protein phosphatase Ppq1 as a negative regulator of mating MAP kinase pathway in Saccharomyces cerevisiae (2014), Biochem. Biophys. Res. Commun., 443, 252-258.
[Peti 2013] Peti, W.; Nairn, A.C.; Page, R. Structural basis for protein phosphatase 1 regulation and specificity (2013), FEBS J., 280, 596-611.
[Okamura 2013] Okamura, H.; Yoshida, K.; Yang, D.; Haneji, T. Protein phosphatase 2A Calpha regulates osteoblast differentiation and the expressions of bone sialoprotein and osteocalcin via osterix transcription factor (2013), J. Cell. Physiol., 228, 1031-1037.
[Kasa 2013] Kasa, A.; Czikora, I.; Verin, A.D.; Gergely, P.; Csortos, C. Protein phosphatase 2A activity is required for functional adherent junctions in endothelial cells (2013), Microvasc. Res., 89, 86-94.
[Gallet 2014] Gallet, C.; Demonchy, R.; Koppel, C.; Grellier, P.; Kohl, L. A Protein Phosphatase 1 involved in correct nucleus positioning in trypanosomes (2014), Mol. Biochem. Parasitol., 192, 49-54.
[Hengge 2015] Hengge, A.C. Kinetic isotope effects in the characterization of catalysis by protein tyrosine phosphatases (2015), Biochim. Biophys. Acta, 1854, 1768-1775 .
[Peti 2015] Peti, W.; Page, R. Strategies to make protein serine/threonine (PP1, calcineurin) and tyrosine phosphatases (PTP1B) druggable Achieving specificity by targeting substrate and regulatory protein interaction sites (2015), Bioorg. Med. Chem., 23, 2781-2785 .
[Hollin 2016] Hollin, T.; De Witte, C.; Lenne, A.; Pierrot, C.; Khalife, J. Analysis of the interactome of the Ser/Thr protein phosphatase type 1 in Plasmodium falciparum (2016), BMC Genomics, 17, 246 .
[Ulrych 2016] Ulrych, A.; Holeckova, N.; Goldova, J.; Doubravova, L.; Benada, O.; Kofronova, O.; Halada, P.; Branny, P. Characterization of pneumococcal Ser/Thr protein phosphatase phpP mutant and identification of a novel PhpP substrate, putative RNA binding protein Jag (2016), BMC Microbiol., 16, 247 .
[Zhi 2015] Zhi, X.; Zhang, H.; He, C.; Wei, Y.; Bian, L.; Li, G. Serine/threonine protein phosphatase-5 accelerates cell growth and migration in human glioma (2015), Cell. Mol. Neurobiol., 35, 669-677 .
[Zhao 2018] Zhao, L.; Lu, Z.; He, X.; Mughal, M.; Fang, R.; Zhou, Y.; Zhao, J.; Gasser, R.; Grevelding, C.; Ye, Q.; Hu, M. Serine/threonine protein phosphatase 1 (PP1) controls growth and reproduction in Schistosoma japonicum (2018), FASEB J., 32, 6626-6642 .
[Li 2018] Li, H.; Yang, D.; Ning, S.; Xu, Y.; Yang, F.; Yin, R.; Feng, T.; Han, S.; Guo, L.; Zhang, P.; Qu, W.; Guo, R.; Song, C.; Xiao, P.; Zhou, C.; Xu, Z.; Sun, J.P.; Yu, X. Switching of the substrate specificity of protein tyrosine phosphatase N12 by cyclin-dependent kinase 2 phosphorylation orchestrating 2 oncogenic pathways (2018), FASEB J., 32, 73-82 .
[Chawla 2017] Chawla, S.; Kundu, D.; Randhawa, A.; Mondal, A.K. The serine/threonine phosphatase DhSIT4 modulates cell cycle, salt tolerance and cell wall integrity in halo tolerant yeast Debaryomyces hansenii (2017), Gene, 606, 1-9 .
[Janczarek 2018] Janczarek, M.; Vinardell, J.M.; Lipa, P.; Karas, M. Hanks-type Serine/threonine protein kinases and phosphatases in bacteria roles in signaling and adaptation to various environments (2018), Int. J. Mol. Sci., 19, 2872-2901 .
[Rajagopalan 2018] Rajagopalan, K.; Dworkin, J. Identification and biochemical characterization of a novel protein phosphatase 2C-like Ser/Thr phosphatase in Escherichia coli (2018), J. Bacteriol., 200, e00225-18 .
[Sharma 2016] Sharma, A.K.; Arora, D.; Singh, L.K.; Gangwal, A.; Sajid, A.; Molle, V.; Singh, Y.; Nandicoori, V.K. Serine/threonine protein phosphatase PstP of Mycobacterium tuberculosis is necessary for accurate cell division and survival of pathogen (2016), J. Biol. Chem., 291, 24215-24230 .
[Menegatti 2015] Menegatti, A.C.O.; Vernal, J.; Terenzi, H. The unique serine/threonine phosphatase from the minimal bacterium Mycoplasma synoviae biochemical characterization and metal dependence (2015), J. Biol. Inorg. Chem., 20, 61-75 .
[Heijman 2017] Heijman, J.; Ghezelbash, S.; Wehrens, X.H.T.; Dobrev, D. Serine/threonine phosphatases in atrial fibrillation (2017), J. Mol. Cell. Cardiol., 103, 110-120 .
[Chen 2016b] Chen, E.; Choy, M.S.; Petrenyi, K.; Konya, Z.; Erdoedi, F.; Dombradi, V.; Peti, W.; Page, R. Molecular insights into the fungus-specific serine/threonine protein phosphatase Z1 in Candida albicans (2016), mBio, 7, e00872-16 .
[Hoffman 2017] Hoffman, A.; Taleski, G.; Sontag, E. The protein serine/threonine phosphatases PP2A, PP1 and calcineurin A triple threat in the regulation of the neuronal cytoskeleton (2017), Mol. Cell. Neurosci., 84, 119-131 .
[Kant 2015] Kant, S.; Agarwal, S.; Pancholi, P.; Pancholi, V. The Streptococcus pyogenes orphan protein tyrosine phosphatase, SP-PTP, possesses dual specificity and essential virulence regulatory functions (2015), Mol. Microbiol., 97, 515-540 .
[Yun 2018] Yun, H.Y.; Lee, J.; Kim, H.; Ryu, H.; Shin, H.C.; Oh, B.H.; Ku, B.; Kim, S.J. Structural study reveals the temperature-dependent conformational flexibility of Tk-PTP, a protein tyrosine phosphatase from Thermococcus kodakaraensis KOD1 (2018), PLoS ONE, 13, e0197635 .
[Calvayrac 2018] Calvayrac, O.; Pradines, A.; Favre, G. RHOB expression controls the activity of serine/threonine protein phosphatase PP2A to modulate mesenchymal phenotype and invasion in non-small cell lung cancers (2018), Small GTPases, 9, 339-344 .
[Xu 2017] Xu, P.; Yong, B.; Shao, H.; Shen, J.; He, B.; Ma, Q.; Yuan, X.; Wang, Y. Cloning and characterization of a serine/threonine protein phosphatase 2A-encoding gene IbPP2A1 from Ipomoea batatas (L.) lam (2017), Turk. J. Biol., 41, 148-157 .
[Kramer 2017] Kramer, S. The ApaH-like phosphatase TbALPH1 is the major mRNA decapping enzyme of trypanosomes (2017), PLoS Pathog., 13, e1006456 .
[Shamma 2022] Shamma, F.; Rego, E.H.; Boutte, C.C. Mycobacterial serine/threonine phosphatase PstP is phosphoregulated and localized to mediate control of cell wall metabolism (2022), Mol. Microbiol., 118, 47-60.